EC 2.4.1.279: nigerose phosphorylase (BRENDA)
MetaCyc pathways: kojibiose degradation

Nihira, T.; Nakai, H.; Chiku, K.; Kitaoka, M. Discovery of nigerose phosphorylase from Clostridium phytofermentans (2012), Appl. Microbiol. Biotechnol., 93, 1513-1522.
Organisms: Lachnoclostridium phytofermentans, Lachnoclostridium phytofermentans ATCC 700394
Protein: Cphy_1874 (A9KT32) [Lachnoclostridium phytofermentans, Lachnoclostridium phytofermentans ATCC 700394]
Reaction and mechanism: 3-O-alpha-D-glucopyranosyl-D-glucopyranose + phosphate = D-glucose + beta-D-glucose 1-phosphate (sequential bi-bi mechanism) [Lachnoclostridium phytofermentans]
Natural substrates and products: 3-O-alpha-D-glucopyranosyl-D-glucopyranose + phosphate <=> D-glucose + beta-D-glucose 1-phosphate (Nigerose may be liberated from nigeran outside the cell, transported into the cell by a sugar transporter and phosphorylyzed into beta-D-glucose 1-phosphate. This is converted into D-glucose 6-phosphate and can enter the glycolytic pathway.) [Lachnoclostridium phytofermentans, Lachnoclostridium phytofermentans ATCC 700394]
Substrates and products: 2-O-alpha-D-glucopyranosyl-D-glucopyranose + phosphate <=> D-glucose + beta-D-glucose 1-phosphate (very weak phosphorolysis reaction with kojibiose, 0.5% of the activity with nigerose) [Lachnoclostridium phytofermentans, Lachnoclostridium phytofermentans ATCC 700394]; 3-O-alpha-D-glucopyranosyl-D-glucopyranose + phosphate <=> D-glucose + beta-D-glucose 1-phosphate (phosphorolysis reaction with nigerose) [Lachnoclostridium phytofermentans, Lachnoclostridium phytofermentans ATCC 700394]; beta-D-glucose 1-phosphate + 1,5-anhydro-D-glucitol -> 3-O-alpha-D-glucopyranosyl-1,5-anhydro-D-glucitol + phosphate (reverse phosphorolysis reaction 15% of the activity with 3-O-alpha-D-glucopyranosyl-D-glucopyranose) [Lachnoclostridium phytofermentans, Lachnoclostridium phytofermentans ATCC 700394]; beta-D-glucose 1-phosphate + D-galactose -> 3-O-alpha-D-glucopyranosyl-D-galactopyranose + phosphate (reverse phosphorolysis reaction 8.5% of the activity with 3-O-alpha-D-glucopyranosyl-D-glucopyranose, no significant preference for specific anomer of the acceptor) [Lachnoclostridium phytofermentans]; beta-D-glucose 1-phosphate + D-glucose <=> 3-O-alpha-D-glucopyranosyl-D-glucopyranose + phosphate (reverse phosphorolysis reaction, no significant preference for specific anomer of the acceptor) [Lachnoclostridium phytofermentans]; beta-D-glucose 1-phosphate + D-xylose -> 3-O-alpha-D-glucopyranosyl-D-xylopyranose + 2-O-alpha-D-glucopyranosyl-D-xylopyranose + phosphate (reverse phosphorolysis reaction 17% of the activity with 3-O-alpha-D-glucopyranosyl-D-glucopyranose; product: products are formed in the ratio 63:37%) [Lachnoclostridium phytofermentans]; beta-D-glucose 1-phosphate + methyl alpha-D-glucoside -> methyl-3-O-alpha-D-glucopyranosyl-alpha-D-glucopyranoside + methyl-2-O-alpha-D-glucopyranosyl-alpha-D-glucopyranoside + phosphate (reverse phosphorolysis reaction 17% of the activity with 3-O-alpha-D-glucopyranosyl-D-glucopyranose; product: products are formed in the ratio 71:29%) [Lachnoclostridium phytofermentans]; in the reverse phosphorolyis reaction the enzyme produces only disaccharides. The enzyme does not use any disaccharides as acceptors in the reverse phosphorolysis reaction. It does not use any D-glucose derivatives at the C2 position such as D-mannose, 2-deoxy-D-glucose, D-glucosamine, N-acetyl-D-glucosamine [Lachnoclostridium phytofermentans, Lachnoclostridium phytofermentans ATCC 700394]
Metals and ions: no divalent metal ions required [Lachnoclostridium phytofermentans]
Inhibitors (-): 3-O-alpha-D-glucopyranosyl-D-glucopyranose [Lachnoclostridium phytofermentans]; Co2+ (1 mM, 80% inhibition) [Lachnoclostridium phytofermentans]; Cu2+ (1 mM, 98.7% inhibition) [Lachnoclostridium phytofermentans]; Fe2+ (1 mM, 68% inhibition) [Lachnoclostridium phytofermentans]; no inhibition by EDTA [Lachnoclostridium phytofermentans]; Ni2+ (1 mM, 95.4% inhibition) [Lachnoclostridium phytofermentans]; Zn2+ (1 mM, 85% inhibition) [Lachnoclostridium phytofermentans]
Ki: 6.4 mM for 3-O-alpha-D-glucopyranosyl-D-glucopyranose (pH 7.0, 30°C) [Lachnoclostridium phytofermentans]
KM: 0.2 mM for phosphate (pH 7.0, 30°C, phosphorolysis reaction, cosubstrate 3-O-alpha-D-glucopyranosyl-D-glucopyranose) [Lachnoclostridium phytofermentans]; 1.7 mM for 3-O-alpha-D-glucopyranosyl-D-glucopyranose (pH 7.0, 30°C, phosphorolyis reaction) [Lachnoclostridium phytofermentans]; 3.3 mM for D-glucose (pH 7.0, 30°C, reverse phosphorolysis reaction, cosubstrate beta-D-glucose 1-phosphate) [Lachnoclostridium phytofermentans]; 79 mM for 1,5-anhydro-D-glucitol (pH 7.0, 30°C, reverse phosphorolysis reaction, cosubstrate beta-D-glucose 1-phosphate) [Lachnoclostridium phytofermentans]; 86 mM for D-xylose (pH 7.0, 30°C, reverse phosphorolysis reaction, cosubstrate beta-D-glucose 1-phosphate) [Lachnoclostridium phytofermentans]; 104 mM for D-galactose (pH 7.0, 30°C, reverse phosphorolysis reaction, cosubstrate beta-D-glucose 1-phosphate) [Lachnoclostridium phytofermentans]
kcat: 67 s-1 for phosphate (pH 7.0, 30°C, cosubstrate 3-O-alpha-D-glucopyranosyl-D-glucopyranose) [Lachnoclostridium phytofermentans]; 69 s-1 for D-galactose (pH 7.0, 30°C, reverse phosphorolysis reaction, cosubstrate beta-D-glucose 1-phosphate) [Lachnoclostridium phytofermentans]; 110 s-1 for D-glucose (pH 7.0, 30°C, reverse phosphorolysis reaction, cosubstrate beta-D-glucose 1-phosphate) [Lachnoclostridium phytofermentans]; 118 s-1 for D-xylose (pH 7.0, 30°C, reverse phosphorolysis reaction, cosubstrate beta-D-glucose 1-phosphate) [Lachnoclostridium phytofermentans]; 120 s-1 for 1,5-anhydro-D-glucitol (pH 7.0, 30°C, reverse phosphorolysis reaction, cosubstrate beta-D-glucose 1-phosphate) [Lachnoclostridium phytofermentans]
kcat/KM: 0.7 mM-1 s-1 for D-galactose (pH 7.0, 30°C, reverse phosphorolysis reaction, cosubstrate beta-D-glucose 1-phosphate) [Lachnoclostridium phytofermentans]; 1.4 mM-1 s-1 for D-xylose (pH 7.0, 30°C, reverse phosphorolysis reaction, cosubstrate beta-D-glucose 1-phosphate) [Lachnoclostridium phytofermentans]; 1.5 mM-1 s-1 for 1,5-anhydro-D-glucitol (pH 7.0, 30°C, reverse phosphorolysis reaction, cosubstrate beta-D-glucose 1-phosphate) [Lachnoclostridium phytofermentans]; 33 mM-1 s-1 for D-glucose (pH 7.0, 30°C, reverse phosphorolysis reaction, cosubstrate beta-D-glucose 1-phosphate) [Lachnoclostridium phytofermentans]
Specific activity: 0.17 µmol/min/mg (pH 7.0, 30°C, phosphorolysis reaction, substrate 2-O-alpha-D-glucopyranosyl-D-glucopyranose) [Lachnoclostridium phytofermentans]; 0.17 µmol/min/mg (pH 7.0, 30°C, reverse phosphorolysis reaction, substrates beta-D-glucose 1-phosphate + methyl alpha-D-glucoside) [Lachnoclostridium phytofermentans]; 4.6 µmol/min/mg (pH 7.0, 30°C, reverse phosphorolysis reaction, substrates beta-D-glucose 1-phosphate + D-galactose) [Lachnoclostridium phytofermentans]; 8.1 µmol/min/mg (pH 7.0, 30°C, reverse phosphorolysis reaction, substrates beta-D-glucose 1-phosphate + 1,5-anhydro-D-glucitol) [Lachnoclostridium phytofermentans]; 9.3 µmol/min/mg (pH 7.0, 30°C, reverse phosphorolysis reaction, substrates beta-D-glucose 1-phosphate + D-xylose) [Lachnoclostridium phytofermentans]; 32 µmol/min/mg (pH 7.0, 30°C, phosphorolysis reaction, substrate 3-O-alpha-D-glucopyranosyl-D-glucopyranose) [Lachnoclostridium phytofermentans]; 54 µmol/min/mg (pH 7.0, 30°C, reverse phosphorolysis reaction, substrates beta-D-glucose 1-phosphate + D-glucose) [Lachnoclostridium phytofermentans]
Localisation: cytosol [Lachnoclostridium phytofermentans]
Molecular weight: 87170 Da (calculated from amino acid sequence) [Lachnoclostridium phytofermentans]
pH optimum: 7 [Lachnoclostridium phytofermentans]
Temperature optimum: 40 °C [Lachnoclostridium phytofermentans]
pH stability: 5.5-9 [Lachnoclostridium phytofermentans]
Cloning: expression in Escherichia coli [Lachnoclostridium phytofermentans]
Names used: cphy1874 [Lachnoclostridium phytofermentans]

Nihira, T.; Nishimoto, M.; Nakai, H.; Ohtsubo, K.; Kitaoka, M. Characterization of two phosphorylases for alpha-1,3-oligoglucans from Clostridium phytofermentans (2014), J. Appl. Glycosci., 61, 59-66.
Organisms: Lachnoclostridium phytofermentans, Lachnoclostridium phytofermentans DSM 18823
Protein: Cphy_3313 (A9KSL5) [Lachnoclostridium phytofermentans, Lachnoclostridium phytofermentans DSM 18823]
Natural substrates and products: 3-O-alpha-D-glucopyranosyl-D-glucopyranose + phosphate <=> D-glucose + beta-D-glucopyranose 1-phosphate [Lachnoclostridium phytofermentans, Lachnoclostridium phytofermentans DSM 18823]
Substrates and products: 1,5-anhydro-D-glucitol + beta-D-glucopyranose 1-phosphate <=> 3-O-alpha-D-glucopyranosyl-1-5-anhydro-D-glucitol + phosphate (26% activity compared to D-glucose as acceptor) [Lachnoclostridium phytofermentans, Lachnoclostridium phytofermentans DSM 18823]; D-galactose + beta-D-glucopyranose 1-phosphate <=> 3-O-alpha-D-glucopyranosyl-D-galactopyranose + phosphate (21% activity compared to D-glucose as acceptor) [Lachnoclostridium phytofermentans, Lachnoclostridium phytofermentans DSM 18823]; D-glucose + beta-D-glucopyranose 1-phosphate <=> 3-O-alpha-D-glucopyranosyl-D-glucopyranose + phosphate [Lachnoclostridium phytofermentans, Lachnoclostridium phytofermentans DSM 18823]; D-xylose + beta-D-glucopyranose 1-phosphate <=> 3-O-alpha-D-glucopyranosyl-D-xylopyranose + phosphate (38% activity compared to D-glucose as acceptor) [Lachnoclostridium phytofermentans]; methyl alpha-D-glucopyranoside + beta-D-glucopyranose 1-phosphate <=> methyl 3-O-alpha-D-glucopyranosyl-D-glucopyranoside + phosphate (2.1% activity compared to D-glucose as acceptor) [Lachnoclostridium phytofermentans]; with beta-D-glucopyranose 1-phosphate as donor the following sugars cannot act as acceptors: D-mannose, D-allose, D-fructose, D-lyxose, D-arabinose, L-arabinose, D-glucosamine, N-acetyl-D-glucosamine, N-acetyl-D-galactosamine, L-fucose, L-rhamnose, D-glucal, 2-deoxy-D-glucose, alpha-D-glucose 1-phosphate, alpha-D-galactose 1-phosphate, D-glucose 6-phosphate, methyl beta-D-glucoside, 3-O-methyl-D-glucose, trehalose, kojibiose, nigerose, maltose, isomaltose, sophorose, laminaribiose, cellobiose, gentiobiose, xylobiose, melibiose, lactose, sucrose [Lachnoclostridium phytofermentans, Lachnoclostridium phytofermentans DSM 18823]
KM: 0.49 mM for phosphate (pH 7.0, 30°C) [Lachnoclostridium phytofermentans]; 1-7 mM for D-xylose (pH 7.0, 30°C, reverse phosphorolysis, donor beta-D-glucopyranose 1-phosphate) [Lachnoclostridium phytofermentans]; 1-7 mM for 1,5-anhydro-D-glucitol (pH 7.0, 30°C, reverse phosphorolysis, donor beta-D-glucopyranose 1-phosphate) [Lachnoclostridium phytofermentans]; 1.2 mM for beta-D-glucopyranose 1-phosphate (pH 7.0, 30°C, reverse phosphorolysis, acceptor D-glucose) [Lachnoclostridium phytofermentans]; 2.1 mM for D-glucose (pH 7.0, 30°C, reverse phosphorolysis, donor beta-D-glucopyranose 1-phosphate) [Lachnoclostridium phytofermentans]; 20 mM for D-galactose (pH 7.0, 30°C, reverse phosphorolysis, donor beta-D-glucopyranose 1-phosphate) [Lachnoclostridium phytofermentans]; 79 mM for methyl alpha-D-glucopyranoside (pH 7.0, 30°C, reverse phosphorolysis, donor beta-D-glucopyranose 1-phosphate) [Lachnoclostridium phytofermentans]
kcat: 8.3 s-1 for methyl alpha-D-glucopyranoside (pH 7.0, 30°C, reverse phosphorolysis, donor beta-D-glucopyranose 1-phosphate) [Lachnoclostridium phytofermentans]; 25 s-1 for D-galactose (pH 7.0, 30°C, reverse phosphorolysis, donor beta-D-glucopyranose 1-phosphate) [Lachnoclostridium phytofermentans]; 30 s-1 for 1,5-anhydro-D-glucitol (pH 7.0, 30°C, reverse phosphorolysis, donor beta-D-glucopyranose 1-phosphate) [Lachnoclostridium phytofermentans]; 31 s-1 for 3-O-alpha-D-glucopyranosyl-D-glucopyranose (pH 7.0, 30°C) [Lachnoclostridium phytofermentans]; 40 s-1 for D-xylose (pH 7.0, 30°C, reverse phosphorolysis, donor beta-D-glucopyranose 1-phosphate) [Lachnoclostridium phytofermentans]; 52 s-1 for D-glucose (pH 7.0, 30°C, reverse phosphorolysis, donor beta-D-glucopyranose 1-phosphate) [Lachnoclostridium phytofermentans]; 58 s-1 for beta-D-glucopyranose 1-phosphate (pH 7.0, 30°C, reverse phosphorolysis, acceptor D-glucose) [Lachnoclostridium phytofermentans]
kcat/KM: 0.11 mM-1 s-1 for methyl alpha-D-glucopyranoside (pH 7.0, 30°C, reverse phosphorolysis, donor beta-D-glucopyranose 1-phosphate) [Lachnoclostridium phytofermentans]; 1.3 mM-1 s-1 for D-galactose (pH 7.0, 30°C, reverse phosphorolysis, donor beta-D-glucopyranose 1-phosphate) [Lachnoclostridium phytofermentans]; 1.8 mM-1 s-1 for 1,5-anhydro-D-glucitol (pH 7.0, 30°C, reverse phosphorolysis, donor beta-D-glucopyranose 1-phosphate) [Lachnoclostridium phytofermentans]; 2.4 mM-1 s-1 for D-xylose (pH 7.0, 30°C, reverse phosphorolysis, donor beta-D-glucopyranose 1-phosphate) [Lachnoclostridium phytofermentans]; 24 mM-1 s-1 for D-glucose (pH 7.0, 30°C, reverse phosphorolysis, donor beta-D-glucopyranose 1-phosphate) [Lachnoclostridium phytofermentans]; 49 mM-1 s-1 for beta-D-glucopyranose 1-phosphate (pH 7.0, 30°C, reverse phosphorolysis, acceptor D-glucose) [Lachnoclostridium phytofermentans]
Localisation: cytosol [Lachnoclostridium phytofermentans]
pH optimum: 7 [Lachnoclostridium phytofermentans]
pH stability: 5.5-9 [Lachnoclostridium phytofermentans]
Thermal stability: 40 °C (stable up to 40°C) [Lachnoclostridium phytofermentans]
Cloning: expressed in Escherichia coli BL21 [Lachnoclostridium phytofermentans]
Names used: Cphy_3313 (locus name) [Lachnoclostridium phytofermentans]